Pathway figure: EGFR signaling pathway (Oda, Matsuoka et al
Paper: Cancer as a System Failure. Dennis Wigle, et al. Cancer Inform. 2007;5:10-18. PMC2666950, F2

Caption: EGFR signaling pathway (Oda, Matsuoka et al. 2005) from EMBL-EBI Systems Biology Markup Language curated model repository ((); http://www.ebi.ac.uk/compneur-srv/biomodels-main/publ-models.do?cmd=MODELS:SRT&sof=nam&sod=asc#models), visualized using CellDesigner 3.5.1 (http://www.systems-biology.org/cd/).
